L-cysteine---[L-cysteinyl-carrier protein] ligase PchE
KEGG ortholog K12239
Symbol: pchE
EC: 6.2.1.69

Pathways:
Biosynthesis of siderophore group nonribosomal peptides (map01053)

Functional classification:
KEGG Orthology (KO) > Brite Hierarchies > Protein families: metabolism > Polyketide biosynthesis proteins
Enzymes > 6. Ligases > 6.2  Forming carbon-sulfur bonds > 6.2.1  Acid-thiol ligases > 6.2.1.69  L-cysteine---[L-cysteinyl-carrier protein] ligase
Polyketide biosynthesis proteins > Nonribosomal peptide synthetase (NRPS) > Nonlinear NRPS > Pyochelin synthetase

Genes in model organisms:
Pseudomonas aeruginosa PAO1: pchE

Cross-references:
COG: COG1020

References:
Quadri LE et al. Assembly of the Pseudomonas aeruginosa nonribosomal peptide siderophore pyochelin: In vitro reconstitution of aryl-4, 2-bisthiazoline synthetase activity from PchD, PchE, and PchF. Biochemistry 38:14941-54 (1999) doi:10.1021/bi991787c
